MNXR193578: reaction in the MetaNetX namespace

Reaction: acetyl-CoA (MNXM1104266) + beta-D-Galf-(1->3)-alpha-D-Gal-PP-Und (MNXM1132660) = 2-O-acetyl-beta-D-Galf-(1->3)-alpha-D-Gal-PP-Und (MNXM1132661) + CoA (MNXM727276)
Mass and charge balanced.
EC numbers: 2.3.1

The same reaction in each source database:
- MetaCyc RXN-21972: acetyl-CoA + beta-D-Galf-(1->3)-alpha-D-Gal-PP-Und => coenzyme A + 2-O-acetyl-beta-D-Galf-(1->3)-alpha-D-Gal-PP-Und
